wax esters biosynthesis II

Organisms with evidence: Acinetobacter baylyi, Petunia x hybrida
Source: PlantCyc 17.0

Identifier: PWY-5885
Pathway class: Fatty Acid and Lipid Biosynthesis
Linked pathways: a long-chain fatty acid -> very long chain fatty acid biosynthesis I
Expected taxonomic range: Bacteria; Viridiplantae; Fungi
References: PMID 17323080

Summary:
Wax ester biosynthesis is carried out by several of unrelated acyltransferase. Three distinct types have been identified; the wax synthases from Simmondsia chinensis, the enzymes of the wax ester sythase/diacylglycerol acyltransferase (WS/DGAT) route (described here), and a third type identified in mammals that is involved in wax production within sebum and mebium glands [PMID 15220349]. The WS/DGAT directed wax biosynthesis pathway is not widely distributed among prokaryotes, although it is relatively common in the Actinomycetes, especially in the Mycobacterium genus. Among plants, the sequenced genome of Arabidopsis contains 11 homologue's of WS/DGAT and the Oryza genome has 3 homologues. EST data suggests that the pathway is widely spread among angiosperms and gymnosperms. Studies of the enzyme from Petunia showed that wax esters biosythesis occurs in petals and uses very-long-chain fatty acids (VLCFA) (elongated from small to medium length fatty acids), which are esterified to a short chain alcohol [PMID 17323080].

Steps:
1. a long-chain fatty acid + coenzyme A + ATP => a long-chain fatty acyl-CoA + pyrophosphate + AMP (EC 6.2.1.3; RXN-7904)
   enzyme: acyl-CoA synthetase [Arabidopsis thaliana], encoded by AT3G05970, AT1G77590
   enzyme: long-chain-fatty-acid-CoA ligase [Arabidopsis thaliana], encoded by AT4G11030, AT5G27600, AT1G77590, AT2G04350, AT2G47240, AT1G64400, AT4G23850
   enzyme: acyl-CoA synthetase [Arabidopsis thaliana], encoded by AT1G49430; evidence: PMID 12177484, 14973169. Note: The Arabidopsis genome contains nine functional genes encoding long-chain acyl-CoA synthetase - LACS1, LACS2, LACS3, LACS4, LACS5, LACS6, LACS7, LACS8 and LACS9. Genetic and biochemical evidence have sorted the physiological roles of some of them. LACS2 is required for cutin biosynthesis. LACS2 was shown to activate the cutin monomer 16-hydroxypalmitate. The resulted 16-hydroxypalmitoyl-CoA is a substrate for the second hydroxylation to yield another cutin monomer, 10,16-dihydroxypalmitate. The LACS2 mutant shows defects in the cutin layer. Mutant plants have reduced leaf size, reduced seed production, and lower rates of seed germination and seedling growth.
   enzyme: long-chain-fatty-acid-CoA ligase [Arabidopsis thaliana], encoded by AT1G49430; evidence: PMID 12177484, 14973169. Note: The Arabidopsis genome contains nine functional genes encoding long-chain acyl-CoA synthetase - LACS1, LACS2, LACS3, LACS4, LACS5, LACS6, LACS7, LACS8 and LACS9. Genetic and biochemical evidence have sorted the physiological roles of some of them. LACS2 is required for cutin biosynthesis. LACS2 was shown to activate the cutin monomer 16-hydroxypalmitate. The resulted 16-hydroxypalmitoyl-CoA is a substrate for the second hydroxylation to yield another cutin monomer, 10,16-dihydroxypalmitate. The LACS2 mutant shows defects in the cutin layer. Mutant plants have reduced leaf size, reduced seed production, and lower rates of seed germination and seedling growth.
   enzyme: acyl-CoA synthase [Arabidopsis thaliana], encoded by ACOS5 (AT1G62940); located in cytoplasm; evidence: PMID 19218397. Note: ACOS5 (AT1G62940) is an acyl-CoA synthase and is preferentially expressed in the flowers. It is proposed to be involved in sporopollenin monomer biosynthesis. ACOS5 mutant produced no pollen in mature anthers. Pollen wall formation was severely compromised with an apparently lack of sporopollenin. In vitro enzyme assay of the recombinant protein indicated broad substrate specificity for medium- to long-chain fatty acids, with a preference for substituted fatty acids carrying a hydroxyl group at position C8 to C16.
   enzyme: long-chain-fatty-acid—CoA ligase [Botryococcus braunii], encoded by FX056196; evidence: PMID 1898004, 22257857. Note: The enzymatic activity has been observed in a microsomal fraction of Botryococcus braunii BOT88-2. While the enzyme has not been purified, its expression has been assessed using real-time PCR quantification. Expression levels in the alkane-producing strain Botryococcus braunii BOT88-2 were about 4 times higher thsan in the botryococcene-producing strain Botryococcus braunii BOT22. A partial mRNA sequence for the gene encoding the enzyme was obtained by PCR amplification using primers designed based on available ESTs.
2. a long-chain fatty acyl-CoA + NADH + H+ => a long-chain fatty aldehyde + coenzyme A + NAD+ (EC 1.2.1; RXN-13273)
   enzyme: acyl-CoA reductase (NADH) [Botryococcus braunii], encoded by U80676; evidence: PMID 1898004, 7649295. Note: An NADH-dependent fatty acyl-CoA reductase activity has been described in a microsomal fraction prepared from the green alga Botryococcus braunii. The enzyme was later solubilized from a microsomal preparation and purified to near homogeneity. The enzyme, which is membrane-bound, generates fatty aldehyde by reduction of fatty acyl-CoA with NADH as the reductant. It has no activity with NADPH. A short amino acid sequence (26 acids) was obtained from the purified protein (Uniprot Q7M1E9). This sequence is sufficient for identification of the gene encoding the enzyme, which was originally annotated as an L-lactate dehydrogenase (Uniport P93052).
3. a long-chain fatty aldehyde + NADH + H+ => a long-chain fatty alcohol + NAD+ (EC 1.2.1; RXN-13293)
   no enzyme is linked to this step in the database
4. a long-chain fatty acyl-CoA + a long-chain fatty alcohol => coenzyme A + a long-chain alcohol--long-chain acyl wax ester (EC 2.3.1.75; 2.3.1.75-RXN)
   enzyme: wax synthase/diacylglycerol acyltransferase [Petunia x hybrida], encoded by WS1. Note: A cDNA clone was isolated from the stigma EST library of Petunia. The cDNA was recombinantly expressed in yeast and the protein was shown to be a bifunctional enzyme having both wax ester synthase as well as DGAT activity. It was also shown that this enzyme is membrane bound alcohol acyltransferase.
   enzyme: wax synthase [Simmondsia chinensis], encoded by WS; evidence: PMID 10712527. Note: A cDNA was clone isolated from microsomal membrane fractions of jojoba embryos. The cDNA was not expressed in E.coli or yeast and the functional protein was characterized in transgenic arabidopsis. The recombinant protein was shown to be a fatty acyl-CoA: fatty alcohol acyltransferase and catalyzes the conversion of fatty acyl-CoA and fatty alcohol into long chain wax esters. The ws shows 7-9 transmembrane domains by hydropathy analysis confirming that it is an integral membrane protein.
   follows step 1

Genes (14): AT3G05970, AT4G11030, AT1G49430, AT5G27600, AT1G77590, ACOS5, AT2G04350, AT2G47240, AT1G64400, AT4G23850, FX056196, U80676, WS1, WS
